Relations of Homo sapiens ELP1 in PhosphoSitePlus, through Pathway Commons

ELP1 has its phosphorylation controlled by MTOR [PMID 18669648, 23186163, 29925953].